Organism: Bos taurus
Type: enzyme
EC: 2.4.1.41
General function: Involved in calcium ion binding
Specific function: Catalyzes the initial reaction in O-linked oligosaccharide biosynthesis, the transfer of an N-acetyl-D-galactosamine residue to a serine or threonine residue on the protein receptor. Has a broad spectrum of substrates for peptides such as EA2, Muc5AC, Muc1a, Muc1b and Muc7.

Pathways
Protein glycosylation; Protein modification

Associated metabolites
Sucrose; Uridine diphosphategalactose; Uridine diphosphate-N-acetylgalactosamine; Calcium; Manganese; UDP-L-rhamnose

Protein: Polypeptide N-acetylgalactosaminyltransferase 1 (gene GALNT1, UniProt Q07537, BMDBP00382)